Curated chemical-gene interactions, Comparative Toxicogenomics Database
Organism: Homo sapiens

Effects on cell and tissue processes:
- the compound results in increased positive regulation of cell death, in Prostate, Cell Line, Tumor (PMID 25446499)
- the compound results in increased positive regulation of cell death, in HeLa Cells (PMID 25446499)
- the compound results in increased positive regulation of cell death, in HCT116 Cells (PMID 25446499)
- the compound results in increased positive regulation of cell death, in MCF-7 Cells (PMID 25446499)
- the compound results in increased positive regulation of cell death, in HEK293 Cells (PMID 25446499)

Compound: podophyllotoxin 4-O-glucopyranoside (MeSH C430086)
